# SLC30A9
Organism: Homo sapiens
Identifier: Q6PML9
Protein name: Proton-coupled zinc antiporter SLC30A9, mitochondrial

Regulation collected from pathway and interaction resources:
E2F4 (Transcription factor E2F4) regulates transcription of SLC30A9 [HTRIdb; PMID 17531812]

Intercellular roles and location: intracellular, receptor, transmembrane